Subunit: MMADHC
Organism: Homo sapiens

Complexes listed under this subunit:
MMADHC x2 [PDB; PDB:6x8z, PDB:5cv0]